Reaction: 2 4,4-dimethyl-5alpha-cholesta-8,24-dien-3beta-ol (MNXM37116) + 3 O2 (MNXM735438) + 2 NADPH (MNXM738702) = 2 NADP(+) (MNXM5) + 2 4beta-methylzymosterol-4alpha-carboxylate (MNXM732410) + 2 H2O (WATER)
Not balanced or not checked.
Compounds:
- 4,4-dimethyl-5alpha-cholesta-8,24-dien-3beta-ol (MNXM37116; chebi:18364), C29H48O, charge 0, SMILES CC(C)=CCC[C@@H](C)[C@H]1CC[C@H]2C3=C(CC[C@]12C)[C@@]1(C)CC[C@H](O)C(C)(C)[C@@H]1CC3
- O2 (MNXM735438; chebi:15379), O2, charge 0, SMILES O=O
- NADPH (MNXM738702; chebi:57783), C21H26N7O17P3, charge -4, SMILES NC(=O)C1=CN([C@@H]2O[C@H](COP(=O)([O-])OP(=O)([O-])OC[C@H]3O[C@@H](N4C=NC5=C4N=CN=C5N)[C@H](OP(=O)([O-])[O-])[C@@H]3O)[C@@H](O)[C@H]2O)C=CC1
- NADP(+) (MNXM5; chebi:58349), C21H25N7O17P3, charge -3, SMILES NC(=O)C1=CC=C[N+]([C@@H]2O[C@H](COP(=O)([O-])OP(=O)([O-])OC[C@H]3O[C@@H](N4C=NC5=C4N=CN=C5N)[C@H](OP(=O)([O-])[O-])[C@@H]3O)[C@@H](O)[C@H]2O)=C1
- 4beta-methylzymosterol-4alpha-carboxylate (MNXM732410; chebi:64925), C29H45O3, charge -1, SMILES CC(C)=CCC[C@@H](C)[C@H]1CC[C@H]2C3=C(CC[C@]12C)[C@@]1(C)CC[C@H](O)[C@@](C)(C(=O)[O-])[C@@H]1CC3
- H2O (WATER; mnx:WATER), H2O, charge 0, SMILES [H]O[H]

The same reaction in each source database:
- ModelSEED: 2 NADPH + 3 O2 + 2 14-Demethyllanosterol = 2 H2O + 2 NADP + 4 H+ + 2 4alpha-Methylzymosterol-4-carboxylate

Names: R_R07509_c

Source identifiers: ModelSEED rxn31522
MetaNetX MNXR179861
